MNXR131673: cystathionine gamma-synthase

Reaction: L-homocysteine + phosphate = O-phospho-L-homoserine + sulfanediyl group
Not balanced or not checked.
Compounds:
- L-homocysteine (MNXM123; chebi:58199), C4H9NO2S, charge 0, SMILES [NH3+][C@@H](CCS)C(=O)[O-]
- phosphate (MNXM9; chebi:43474), HO4P, charge -2, SMILES [H]OP(=O)([O-])[O-]
- O-phospho-L-homoserine (MNXM1334; chebi:57590), C4H8NO6P, charge -2, SMILES [NH3+][C@@H](CCOP(=O)([O-])[O-])C(=O)[O-]
- sulfanediyl group (MNXM740690; chebi:29830), S*2, charge 0, SMILES [*]S[*]
EC numbers: 2.5.1.48 (cystathionine gamma-synthase)

The same reaction in each source database:
- SABIO-RK 13008: O-Phospho-L-homoserine + Sulfide = Phosphate + L-Homocysteine
